Enzyme: pteridine reductase
EC 1.5.1.33
Class: Oxidoreductases > Acting on the CH-NH group of donors > With NAD+ or NADP+ as acceptor
Systematic name: 5,6,7,8-tetrahydrobiopterin:NADP+ oxidoreductase
Also called: PTR1; pteridine reductase 1

Reaction:
- 5,6,7,8-tetrahydrobiopterin + 2 NADP+ = biopterin + 2 NADPH + 2 H+

Reactions in KEGG:
- Tetrahydrobiopterin + NADP+ <=> 7,8-Dihydrobiopterin + NADPH + H+ (R11765)
- 7,8-Dihydrobiopterin + NADP+ <=> Biopterin + NADPH + H+ (R12644)
- Tetrahydrobiopterin + 2 NADP+ <=> Biopterin + 2 NADPH + 2 H+ (R01812)

Substrates:
- 5,6,7,8-tetrahydrobiopterin; NADP+

Products:
- biopterin; NADPH; H+

Pathways:
- Folate biosynthesis (map00790)
- Metabolic pathways (map01100)

Comment:
- The enzyme from Leishmania (both amastigote and promastigote forms) catalyses the reduction by NADPH of folate and a wide variety of unconjugated pterins, including biopterin, to their tetrahydro forms. It also catalyses the reduction of 7,8-dihydropterins and 7,8-dihydrofolate to their tetrahydro forms. In contrast to EC 1.5.1.3 (dihydrofolate reductase) and EC 1.5.1.34 (6,7-dihydropteridine reductase), pteridine reductase will not catalyse the reduction of the quinonoid form of dihydrobiopterin. The enzyme is specific for NADPH; no activity has been detected with NADH. It also differs from EC 1.5.1.3 (dihydrofolate reductase) in being specific for the Si-face of NADPH.

Orthologs:
- pteridine reductase (PTR1, K03793)

History:
- EC 1.5.1.33 created 1999 as EC 1.1.1.253, transferred 2003 to EC 1.5.1.33

References:
- Nare B et al. The roles of pteridine reductase 1 and dihydrofolate reductase-thymidylate synthase in pteridine metabolism in the protozoan parasite Leishmania major. J Biol Chem 272:13883-91 (1997) PMID:9153248
- Gourley DG et al. Pteridine reductase mechanism correlates pterin metabolism with drug resistance in trypanosomatid parasites. Nat Struct Biol 8:521-5 (2001) PMID:11373620
- Fitzpatrick PF. The aromatic amino acid hydroxylases. Adv Enzymol Relat Areas Mol Biol 74:235-94 (2000) PMID:10800597
